Pathway figure: Evolving Landscape for Complement Therapeutics in Rheumatic and Autoimmune Diseases
Paper: The Evolving Landscape for Complement Therapeutics in Rheumatic and Autoimmune Diseases. Joshua M. Thurman, et al. Arthritis Rheumatol. ;69(11):2102-2113. PMC5659941, F1
Text mining of the figure suggests these Mus musculus genes: C4a, Masp2, Masp1, Map1

Caption: The three complement activation pathways, and regulatory factors that control them, are illustrated through processes initiated on pathogens by the binding by antibodies and lectin pathway recognition molecules. At upper right, cells are normally protected from these processes; however, when activation is excessive, as lower right, damage ensues and additional downstream inflammatory molecules are generated. Sites where complement therapeutic inhibitors are focused () are indicated by “X”.
